ADAMTSL1: innate immunity interactions
Curated in InnateDB. Organism: Homo sapiens.

- MMP10 physically associates with ADAMTSL1 (physical association). peptide array, PMID 24281761